Ligand: Tac2
Organism: Mus musculus

Receptors in cell-cell communication lists:
Tacr3 (Neuromedin-K receptor): listed by Baccin 2020, Cain 2020, CellChatDB v2, CellTalkDB, ConnectomeDB2025, LIANA mouse consensus, NeuronChatDB, NicheNet v1, Skelly 2018; TAC signalling; secreted signaling; KEGG: mmu04080; Neuropeptide; inferred from the human pair; secreted ligand; curators' verdict: not expressed; PMID 20800582, 10189055, 1312036, 8990205, 9190866, 7557266, 2176308, 11226387, 10866201
Tacr1 (Substance-P receptor): listed by Baccin 2020, Cain 2020, CellTalkDB, ConnectomeDB2025, LIANA mouse consensus, NicheNet v1, Skelly 2018; inferred from the human pair; secreted ligand; curators' verdict: not expressed; PMID 8925404, 12727971
Tacr2 (Substance-K receptor): listed by Baccin 2020, Cain 2020, CellTalkDB, ConnectomeDB2025, LIANA mouse consensus, NicheNet v1, Skelly 2018; inferred from the human pair; secreted ligand; curators' verdict: not expressed; PMID 8925404, 9190866, 7961636, 7682062, 10189055
Agtr1a (Type-1 angiotensin II receptor A): listed by NicheNet v1; predicted
Avpr1a (Vasopressin V1a receptor): listed by NicheNet v1; predicted
Avpr1b (Vasopressin V1b receptor): listed by NicheNet v1; predicted
Bdkrb1 (B1 bradykinin receptor): listed by NicheNet v1; predicted
Bdkrb2 (B2 bradykinin receptor): listed by NicheNet v1; predicted
Cckar (Cholecystokinin receptor type A): listed by NicheNet v1; predicted
Cckbr (Gastrin/cholecystokinin type B receptor): listed by NicheNet v1; predicted
Ednra (Endothelin-1 receptor): listed by NicheNet v1; predicted
Ednrb (Endothelin receptor type B): listed by NicheNet v1; predicted
F2r (Proteinase-activated receptor 1): listed by NicheNet v1; predicted
F2rl1 (Proteinase-activated receptor 2): listed by NicheNet v1; predicted
F2rl2 (Proteinase-activated receptor 3): listed by NicheNet v1; predicted
F2rl3 (Proteinase-activated receptor 4): listed by NicheNet v1; predicted
Fpr2 (Formyl peptide receptor 2): listed by NicheNet v1; predicted
Gcgr (Glucagon receptor): listed by NicheNet v1; predicted
Ghsr (Growth hormone secretagogue receptor type 1): listed by NicheNet v1; predicted
Gnrhr (Gonadotropin-releasing hormone receptor): listed by NicheNet v1; predicted
Grpr (Gastrin-releasing peptide receptor): listed by NicheNet v1; predicted
Hcrtr1 (Orexin/Hypocretin receptor type 1): listed by NicheNet v1; predicted
Hcrtr2 (Orexin receptor type 2): listed by NicheNet v1; predicted
Hrh1 (Histamine H1 receptor): listed by NicheNet v1; predicted
Htr2a (5-hydroxytryptamine receptor 2A): listed by NicheNet v1; predicted
Htr2b (5-hydroxytryptamine receptor 2B): listed by NicheNet v1; predicted
Htr2c (5-hydroxytryptamine receptor 2C): listed by NicheNet v1; predicted
Kiss1r (KiSS-1 receptor): listed by NicheNet v1; predicted
Lpar1 (Lysophosphatidic acid receptor 1): listed by NicheNet v1; predicted
Lpar2 (Lysophosphatidic acid receptor 2): listed by NicheNet v1; predicted
Lpar4 (Lysophosphatidic acid receptor 4): listed by NicheNet v1; predicted
Mchr1 (Melanin-concentrating hormone receptor 1): listed by NicheNet v1; predicted
Nmbr (Neuromedin-B receptor): listed by NicheNet v1; predicted
Nmur1 (Neuromedin-U receptor 1): listed by NicheNet v1; predicted
Nmur2 (Neuromedin-U receptor 2): listed by NicheNet v1; predicted
Npffr1: listed by NicheNet v1; predicted
Npffr2 (Neuropeptide FF receptor 2): listed by NicheNet v1; predicted
Npsr1 (Neuropeptide S receptor): listed by NicheNet v1; predicted
Ntsr1 (Neurotensin receptor type 1): listed by NicheNet v1; predicted
Ntsr2 (Neurotensin receptor type 2): listed by NicheNet v1; predicted
Oxtr (Oxytocin receptor): listed by NicheNet v1; predicted
Prokr1 (Prokineticin receptor 1): listed by NicheNet v1; predicted
Prokr2 (Prokineticin receptor 2): listed by NicheNet v1; predicted
Qrfpr (Pyroglutamylated RF-amide peptide receptor): listed by NicheNet v1; predicted
Trhr (Thyrotropin-releasing hormone receptor): listed by NicheNet v1; predicted
Uts2r (Urotensin-2 receptor): listed by NicheNet v1; predicted
Xcr1 (Chemokine XC receptor 1): listed by NicheNet v1; predicted